Organism: Homo sapiens
Modification: phosphorylation

Substrates and sites (the sources may list a subunit or partner of the modifying enzyme):
1. CARHSP1: Ser30 [HPRD, PhosphoSite, SIGNOR, phosphoELM; PMID 15910284]; Ser32 [HPRD, PhosphoSite, SIGNOR, phosphoELM; PMID 15910284]; Ser41 [HPRD, PhosphoSite, SIGNOR, phosphoELM; PMID 21177848]
2. CDC25A: Ser18 [PhosphoSite, SIGNOR; PMID 34363019]; Ser88 [PhosphoSite, SIGNOR; PMID 34363019]; Ser107 [PhosphoSite, SIGNOR; PMID 34363019]; Ser156 [PhosphoSite, SIGNOR; PMID 34363019]; Ser185 [PhosphoSite, SIGNOR; PMID 34363019]; Ser283 [PhosphoSite, SIGNOR, Sparser; PMID 34363019]; Ser320 [PhosphoSite, SIGNOR; PMID 34363019]; Ser321 [PhosphoSite, SIGNOR; PMID 34363019]
3. CRMP1: Ser522 [PhosphoSite, Sparser; PMID 16611631, 32655376]; Ser636 [HPRD, PhosphoSite]
4. DCX: Ser306 [PhosphoSite]
5. DPYSL2: Ser522 [PhosphoSite]
6. DPYSL3: Thr509 [PhosphoNetworks, SIGNOR; PMID 16611631]; Thr514 [SIGNOR; PMID 16611631]; Ser518 [SIGNOR; PMID 16611631]; Ser522 [PhosphoNetworks, PhosphoSite, REACH, Sparser, dbPTM; PMID 16611631, 24914979, 32655376, 17081983]; Ser636 [HPRD, PhosphoSite, phosphoELM]
7. [this protein]: Thr32 [PhosphoSite]; Thr33 [PhosphoSite]; Thr82 [PhosphoSite]; Tyr309 [PhosphoSite]; Ser483 [PhosphoSite]; Thr484 [PhosphoSite]; Thr488 [PhosphoSite]; Ser489 [PhosphoSite]; Ser497 [PhosphoSite]
8. EIF4EBP1: Ser65 [HPRD, PhosphoSite, phosphoELM]; Ser101 [HPRD, PhosphoSite, phosphoELM]
9. H3-3B: Thr46 [PhosphoSite]
10. HSF1: Ser307 [PhosphoSite]; Ser320 [PhosphoSite, REACH, SIGNOR; PMID 33268814]; Thr323 [PhosphoSite]; Ser326 [PhosphoSite, REACH, SIGNOR; PMID 33268814]; Ser363 [PhosphoSite]
11. JUN: Ser243 [SIGNOR; PMID 22307329]
12. KATNA1: Ser42 [PhosphoSite, SIGNOR, dbPTM; PMID 19287380]; Ser109 [PhosphoSite, SIGNOR, dbPTM; PMID 19287380]; Thr133 [PhosphoSite, SIGNOR, dbPTM; PMID 19287380]
13. MAPT: Thr212 [PhosphoSite]; Thr547 [HPRD, PhosphoSite, phosphoELM]
14. NOTCH1: Thr2511 [PhosphoSite]
15. PSMC4: Thr25 [PhosphoSite, RLIMS-P, SIGNOR; PMID 26655835]
16. SIAH2: Ser16 [PhosphoSite, REACH, SIGNOR; PMID 22878263, 33376136]; Thr26 [PhosphoSite, SIGNOR; PMID 22878263]; Ser28 [PhosphoSite, SIGNOR; PMID 22878263]; Ser68 [PhosphoSite, SIGNOR; PMID 22878263]; Thr119 [PhosphoSite, SIGNOR; PMID 22878263]
17. SNAI1: Ser104 [PhosphoSite, REACH, SIGNOR, Sparser; PMID 23791882, 25603354, 33376136]
18. STAT3: Ser727 [KEA, dbPTM; PMID 12763138, 15465816, 16219639, 17875724, 18234692, 18599021, 18669648, 18691976, 19413330, 7701321]
19. TBK1: Ser527 [PhosphoSite, REACH, RLIMS-P, SIGNOR, Sparser; PMID 26407194, 27012466, 28408866, 28676338, 33376136, 33525590]
20. TP53: Ser46 [HPRD, NCI-PID, PhosphoSite, REACH, RLIMS-P, Reactome, SIGNOR, Sparser, phosphoELM; PMID 17349958, 17906639, 18599021, 19965871, 21258400, 24810057, 24901999, 25603354, 26087959, 26341817, 26804244, 31428617, 32213959, 32462403, 33376136]

Enzyme: DYRK2
Protein name: Dual specificity tyrosine-phosphorylation-regulated kinase 2